Protein: TNFRSF1B (TNF receptor superfamily member 1B)
Species: Homo sapiens
Database: PhosphoSitePlus regulatory sites
Protein type: Membrane protein, integral; Receptor, cytokine
UniProt: P20333

Modified sites with a known effect (1):
- T436 phosphorylation: AFRSQLEtPETLLGS | function: activity, inhibited | note: may inhibit activation of NF-kB. | PMID 9535738
